Molybdopterin biosynthesis in Saccharolobus islandicus (strain M.16.4 / Kamchatka #3) (Sulfolobus islandicus)

Class: Cofactor biosynthesis

Member: Probable GTP 3',8-cyclase, gene moaA (M164_1788), UniProt C4KIH7, EC 4.1.99.22
  GTP + AH2 + S-adenosyl-L-methionine = (8S)-3',8-cyclo-7,8-dihydroguanosine 5'-triphosphate + 5'-deoxyadenosine + L-methionine + A + H(+) [RHEA:49576]
  Cofactors: [4Fe-4S] cluster
  Function: Catalyzes the cyclization of GTP to (8S)-3',8-cyclo-7,8-dihydroguanosine 5'-triphosphate.
  Evidence for the pathway: by sequence model
